Kinetic measurements of one enzymatic reaction
Mus musculus: meprin A (EC 3.4.24.18).
  - forward direction; rate law Michaelis-Menten; pH 8.7; kcat 132.7 s^-1, kcat/Km(2ABz-Arg-Pro-Ile-Phe-Ser-Pro-Npa-Arg) 4.48e+05 M^-1 s^-1, concentration(unknown compound) 1.6e-08 M, Km(2ABz-Arg-Pro-Ile-Phe-Ser-Pro-Npa-Arg) 0.000296 M
Also curated for: Mus musculus EC 3.4.24.18 meprin A (PMID 1883833).

Reaction: H2O + 2ABz-Arg-Pro-Ile-Phe-Ser-Pro-Npa-Arg <-> Ser-Pro-Npa-Arg + 2ABz-Arg-Pro-Ile-Phe (SABIO-RK)
MetaNetX Reaction: MNXR172356